MNXR178656: TRANS-RXN0-224.ce

Reaction: H(+) (MNXM1) [side 1] + ADP (MNXM40333) [side 1] + macrolide antibiotic (MNXM60892) [side 2] + phosphate (MNXM9) [side 1] = ATP (MNXM3) [side 1] + macrolide antibiotic (MNXM60892) [side 1] + H2O (WATER) [side 1]
Mass and charge balanced. Transport between compartments.

The same reaction in each source database:
- ModelSEED rxn29118 (TRANS-RXN0-224.ce): H2O [inside] + ATP [inside] + Macrolide-Antibiotics [inside] = ADP [inside] + Phosphate [inside] + H+ [inside] + Macrolide-Antibiotics [outside]
